Tetrahydrofolate interconversion in Coxiella burnetii (strain CbuK_Q154) (Coxiella burnetii (strain Q154))

Class: One-carbon metabolism

Member: Bifunctional protein FolD, gene folD (CbuK_0508), UniProt B6J5U6, EC 1.5.1.5, 3.5.4.9
  (6R)-5,10-methylene-5,6,7,8-tetrahydrofolate + NADP(+) = (6R)-5,10-methenyltetrahydrofolate + NADPH [RHEA:22812]
  (6R)-5,10-methenyltetrahydrofolate + H2O = (6R)-10-formyltetrahydrofolate + H(+) [RHEA:23700]
  Evidence for the pathway: by sequence model
Member: Serine hydroxymethyltransferase, gene glyA (CbuK_1492), UniProt B6J8Q9, EC 2.1.2.1
  (6R)-5,10-methylene-5,6,7,8-tetrahydrofolate + glycine + H2O = (6S)-5,6,7,8-tetrahydrofolate + L-serine [RHEA:15481]
  Cofactors: pyridoxal 5'-phosphate
  Location: Cytoplasm
  Evidence for the pathway: by sequence model
